Type: peptide

Targets:
- nicotinic acetylcholine receptor α10 subunit [CHRNA10] (antagonist, selective; pIC50 8.8; human; α9α10; PMID 28223528)
- nicotinic acetylcholine receptor α10 subunit [Chrna10] (antagonist; pIC50 9.1; rat; α9α10; PMID 28223528)
- nicotinic acetylcholine receptor α9 subunit [Chrna9] (antagonist; pIC50 9.1; rat; α9α10; PMID 28223528)
- nicotinic acetylcholine receptor α9 subunit [CHRNA9] (antagonist, selective; pIC50 8.8; human; α9α10; PMID 28223528)

Ligand: RgIA4